A compound

Properties:
Formula: C19H26O2
Exact mass: 286.1933
Mol weight: 286.41

The compound described above: 17alpha-Methylestradiol
KEGG compound C14483

Cross-references:
CAS: 302-76-1
PubChem: 17395483
NIKKAJI: J108.082B
